Connecting piece;End piece;Mid piece;Principal piece
Organism: Homo sapiens
Source: HPA subcellular, main location

Members (2):
1. C16orf78, RIBC2